TLR3 mediates central sensitization in a chronic migraine model induced by repeated nitroglycerin through the ERK signaling pathway
TLR3 mediates central sensitization in a chronic migraine model induced by repeated nitroglycerin through the ERK signaling pathway. Bin Yang, et al. Mol Pain. 2025;21(NA). PMC12185963, F10

Schematic diagram of how TLR3 promotes central sensitization by TRAF6-TAK1 axis modulating the ERK signaling pathway

Text mining of the figure suggests these Homo sapiens genes: TLR3, TRAF6, TAB2, TAB3
